Pathway figure: Repression of the HMGB1-TLR4-NFKB Signaling Pathway by Safflower Yellow May Improve Spinal Cord Injury
Paper: The Repression of the HMGB1-TLR4-NF-κB Signaling Pathway by Safflower Yellow May Improve Spinal Cord Injury. Lu Wang, et al. Front Neurosci. 2021;15:803885. PMC8740221, F2

Caption: The inflammatory reaction in chronic SCI areas. CD4 + T-cell, CRP, IL-6 are increased, IL-2 and TNF-α are activated to enhance the NF-κB transcriptional activity in chronic SCI. Meanwhile, the activity of NK cell is inhibited.
